TKI Era in Chronic Leukemias
The TKI Era in Chronic Leukemias. Danilo De Novellis, et al. Pharmaceutics. 2021 Dec;13(12):2201. PMC8709313, F2

B-cell receptor signaling pathway.

Candidate Homo sapiens genes, from OCR of the figure and alias matching: LYN, CD79A, CD79B, PLCG2, SYK, BLNK, BTK, CD19, MTOR
